# Chuk

Organism: Mus musculus
Source: iPTMnet
Note: the organism is that of the substrates

Substrates (phosphorylation sites) (3):
- Nfkb1 (nuclear factor of kappa light polypeptide gene enhancer in B cells 1, p105): S926 (SIGNOR); S930 (SIGNOR); S935 (SIGNOR); PMID 11297557
- Nfkb2 (nuclear factor of kappa light polypeptide gene enhancer in B cells 2, p49/p100): S865 (SIGNOR); S869 (SIGNOR); PMID 15084608
- Tax1bp1 (Tax1 (human T cell leukemia virus type I) binding protein 1): S693 (SIGNOR); PMID 21765415
